Compound: beta-Ergocryptine
KEGG compound C20590

Properties
- Formula: C32H41N5O5
- Exact mass: 575.3108
- Mol weight: 575.6984

Classification
- Natural toxins > Fungal toxins > Mycotoxins > Ergot alkaloids

Cross-references
- CAS: 20315-46-2
- PubChem: 172232327
